Relations of Homo sapiens LINC00605 in Comparative Toxicogenomics Database, through Pathway Commons

LINC00605 is affected by entinostat [PMID 27188386]; gold molecular entity [PMID 34973136]; sodium arsenite [PMID 29301061]; triclosan [PMID 30510588].